Automatic matches of the figure's words to Homo sapiens gene names (unchecked): ITPR3, FOXP3, PIK3R2, CD3E, NFATC2, TRPM5, PTGDS, TBXAS1, CD3G, PAG1, TEC, CD3D, VAV1, JUND, GAB1, RAC1, KIT, CBL, EGFR, PIK3CD, PIK3CG, PPP3CA, PTPRC, PIK3R5, JUN, PTGS2, FOSL2, ATF4, FOS, PRKCQ, PIK3CA, PTGS1, PTGIS, PIK3R6, SEMA4D, IGFBP7, KDM6B

Caption: The gene association networks that result from entering the list of eight genes—PIK3CG, PTGS2, FOS, PTPRC, VAV1, ITPR3, NFATC2, and PIK3R2—as input into the GeneMANIA software. GeneMANIA extends the user’s list with genes that are functionally similar, or share properties with the initial query genes, and displays an interactive functional association network, illustrating the relationships among these genes and datasets. The size of each node is proportional to the number of physical interactions (pink edges) among other genes and indicates the importance of this gene as a hub in the network. Genes that are co-expressed are shown by light violet edges, and pathways involving related nodes are indicated by cyan edges
Paper: Review of Patient Gene Profiles Obtained through a Non-Negative Matrix Factorization-Based Framework to Determine the Role Inflammation Plays in Neuroblastoma Pathogenesis. Angelina Boccarelli, et al. Int J Mol Sci. 2024 Apr;25(8). PMC11050151, F3
Pathway figure: Gene association networks that result from entering the list of eight genes—PIK3CG, PTGS2, FOS, PTPRC, VAV1, ITPR3, NFATC2, and PIK3R2—as input into the GeneMANIA software
